Reaction: diphosphate (MNXM11) + Presqualene diphosphate (MNXM738582) = 2 (2E,6E)-farnesyl diphosphate (MNXM1363833) + 3 H(+) (MNXM1)
Mass and charge balanced.

The same reaction in each source database:
- KEGG: 2 trans,trans-Farnesyl diphosphate <=> Diphosphate + Presqualene diphosphate

Names: farnesyl-diphosphate:farnesyl-diphosphate farnesyltransferase; presqualene diphosphate synthase; squalene synthase; 4,4'-diapophytoene synthase
EC numbers: 2.5.1.103 (presqualene diphosphate synthase); 2.5.1.21 (squalene synthase); 2.5.1.96 (4,4'-diapophytoene synthase)
Source identifiers: KEGG R00702
MetaNetX MNXR146156
